Reaction: H(+) [side 1] + ADP [side 1] + Aeruginopeptin 917S-B [side 1] + phosphate [side 1] = ATP [side 1] + Aeruginopeptin 917S-B [side 2] + H2O [side 1]
Mass and charge balanced. Transport between compartments.

The same reaction in each source database:
- ModelSEED: H2O [inside] + ATP [inside] + Aeruginopeptin 917S-B [outside] = ADP [inside] + Phosphate [inside] + H+ [inside] + Aeruginopeptin 917S-B [inside]

Names: oligopeptide-transporting ATPase; 3.6.3.23-RXN.ce.metaexp.CPD-10385_CPD-10385; ATP phosphohydrolase (oligopeptide-importing); oligopeptide permease
EC numbers: 3.6.3.23 (Transferred entry: 7.4.2.6)
Source identifiers: ModelSEED rxn18608
MetaNetX MNXR174921
